Haecon_GEMv05: Lipoic acid metabolism
Organism: Haemonchus contortus
4 reactions and 3 genes.

reaction | equation | compartment | EC | gene rule | PMID
MAR06397 | H+ + lipoic acid + NADH <=> dihydrolipoate + NAD+ | cytosol | 1.8.1.4 | V3C99_007839 | -
MAR06402_Human-GEM: octanoyl-[acp]:protein N6-octanoyltransferase | apoA1 + octanoyl-[ACP] => [ACP] + [protein]-N6-(octanoyl)lysine | cytosol | 2.3.1.181 | ENSG00000175536 | -
MAR06403: [protein]-N6-(octanoyl)-L-lysine:an [Fe-S] cluster scaffold protein carrying a [4Fe-4S]2+ cluster sulfurtransferase | [protein]-N6-(octanoyl)lysine + 5 H+ + 7 NADPH + 2 PAPS + 2 SAM => [protein]-N6-(lipoyl)lysine + 2 5-deoxyadenosine + 6 H2O + 2 methionine + 7 NADP+ + 2 PAP | cytosol | 2.8.1.8 | V3C99_007460 | -
MAR06404: protein N6-(dihydrolipoyl)lysine:NAD+ oxidoreductase | [protein]-N6-(lipoyl)lysine + H+ + NADH <=> [protein]-N6-(dihydrolipoyl)lysine + NAD+ | cytosol | 1.8.1.4 | V3C99_007839 | -